Electroacupuncture improves TBI dysfunction by targeting HDAC overexpression and BDNF-associated Akt/GSK-3B signaling
Electroacupuncture improves TBI dysfunction by targeting HDAC overexpression and BDNF-associated Akt/GSK-3β signaling. Shih-Ya Hung, et al. Front Cell Neurosci. 2022;16:880267. PMC9396337, F9

A proposed working model depicting neurochemical, neurobiological, and behavioral changes after traumatic brain injury (TBI) and their reversal or protection by EA after the insult. TBI induces overexpression of certain HDAC isoforms, notably HDAC1 and HDAC3. The cell survival BDNF-associated Akt/GSK-3β signaling pathway is also downregulated after TBI; this could be directly mediated by the brain injury or indirectly mediated through overexpressed HDACs. Either the overexpression of HDACs or aberrant BDNF-associated Akt-GSK-3β signaling may lead to activation of microglia and astrocytes as well as increased expression of the proinflammatory cytokine TNF-α and IL-6. Either of these aberrant neurochemical events may also trigger overexpression of the proapoptotic factor Bax to induce neuronal apoptosis. The end result is marked deficits in motor and sensory behavioral performance as well as impaired learning and memory. EA treatment at the acupoints normalizes these neurobiological events and robustly facilitates behavioral recovery.

Possible Homo sapiens genes, matched automatically to the figure's text: BDNF, GSK3B, BAX, HDAC1, HDAC3, GFAP, IL6
Possible Mus musculus genes, matched automatically to the figure's text: Bdnf, Bax, Hdac1, Hdac3, Iba1, Gfap, Il6
